EC 5.1.1.10, amino-acid racemase (SABIO-RK enzyme)
Other names: amino-acid racemase; L-amino acid racemase
Class: Isomerases > Racemases and epimerases > Acting on amino acids and derivatives

Reactions measured:
- L-Glutamine <-> D-Glutamine
- L-Serine <-> D-Serine
- L-Ornithine <-> D-Ornithine
- L-Cysteine <-> D-Cysteine
- L-Amino acid <-> D-Amino acid
- L-Alanine <-> D-Alanine
- L-Valine <-> D-Valine
- L-Isoleucine <-> D-Isoleucine
- D-Alloisoleucine <-> L-Alloisoleucine
- L-Leucine <-> D-Leucine
- L-Methionine <-> D-Methionine
- L-Phenylalanine <-> D-Phenylalanine
- L-Tyrosine <-> D-Tyrosine
- L-Tryptophan <-> D-Tryptophan
- L-Homoserine <-> D-Homoserine
- L-Lysine <-> D-Lysine